PIGF (Homo sapiens): relations recorded in Recon X
Pathway Commons derived these pairs by rule from the database's reactions. Any PMIDs belong to those reactions, and may not test the pair.

PIGF catalyses a step that follows the step catalysed by CEPT1 [PMID 8463218, 10191259, 10781593, 10893425, 12216837, 12221122 and 3 more]; CHPT1 [PMID 8463218, 10191259, 10781593, 12221122, 15208306, 15632136]; PIGB [PMID 8463218, 8861954, 10781593]; PIGN [PMID 8463218, 10574991, 10781593]; PIGO [PMID 8463218, 10781593, 15208306, 15632136]; PIGZ [PMID 15208306, 15632136]; SELENOI [PMID 8463218, 10191259, 10781593, 10893425, 12216837, 12221122 and 3 more].
PIGF catalyses a step that precedes the step catalysed by GPAA1 [PMID 8463218, 9356492, 9468317, 10727241, 10781593, 11483512 and 3 more]; PIGK [PMID 8463218, 9356492, 9468317, 10727241, 10781593, 11483512 and 3 more]; PIGS [PMID 8463218, 9356492, 9468317, 10727241, 10781593, 11483512 and 3 more]; PIGT [PMID 8463218, 9356492, 9468317, 10727241, 10781593, 11483512 and 3 more]; PIGU [PMID 8463218, 9356492, 9468317, 10727241, 10781593, 11483512 and 3 more]; PIGZ [PMID 8463218, 10781593, 15208306, 15632136].
PIGF controls consumption of phosphatidylethanolamine [PMID 8463218, 10781593, 15208306, 15632136].
PIGF controls production of diglyceride [PMID 8463218, 10781593, 15208306, 15632136].
PIGF is in a complex with PIGG [PMID 14681455, 29484956, 32156170]; PIGO [PMID 14681455, 29484956, 32156170].